microRNA: mmu-miR-546
Species: Mus musculus
Database: miRTarBase
Content: experimentally tested microRNA to target interactions; genes are those of the organism named

Weak evidence from HITS-CLIP, PMID 21258322 (126):
- Slc12a8 (solute carrier family 12 (potassium/chloride transporters), member 8)
- Thap2 (THAP domain containing, apoptosis associated protein 2)
- Cyb5d2 (cytochrome b5 domain containing 2)
- Ttyh1 (tweety family member 1)
- Elovl7 (ELOVL fatty acid elongase 7)
- Gla (galactosidase, alpha)
- Mbd4 (methyl-CpG binding domain protein 4)
- Sgo2a (shugoshin 2A)
- Fnip2 (folliculin interacting protein 2)
- Padi2 (peptidyl arginine deiminase, type II)
- Homez (homeodomain leucine zipper-encoding gene)
- Sfxn4 (sideroflexin 4)
- Fam161b (family with sequence similarity 161, member B)
- Cbln3 (cerebellin 3 precursor protein)
- Mga (MAX gene associated)
- Saysd1 (SAYSVFN motif domain containing 1)
- Mtcl2 (microtubule crosslinking factor 2)
- Ctcfl (CCCTC-binding factor like)
- Ube2v2 (ubiquitin-conjugating enzyme E2 variant 2)
- Bloc1s3 (biogenesis of lysosomal organelles complex-1, subunit 3)
- B4galnt2 (beta-1,4-N-acetyl-galactosaminyl transferase 2)
- Gm7616 (predicted gene 7616)
- Depdc5 (DEP domain containing 5)
- Sfxn2 (sideroflexin 2)
- Siral2 (SIR2 antiphage like 2)
- Ddhd2 (DDHD domain containing 2)
- Ttll1 (tubulin tyrosine ligase-like 1)
- Sec23ip (Sec23 interacting protein)
- Xpo7 (exportin 7)
- Krt222 (keratin 222)
- Ggps1 (geranylgeranyl diphosphate synthase 1)
- Epb42 (erythrocyte membrane protein band 4.2)
- Commd7 (COMM domain containing 7)
- Gpalpp1 (GPALPP motifs containing 1)
- Teddm1b (transmembrane epididymal protein 1B)
- Nufip1 (nuclear FMR1 interacting protein 1)
- Ubxn8 (UBX domain protein 8)
- Ranbp3l (RAN binding protein 3-like)
- Gje1 (gap junction protein, epsilon 1)
- Zfp830 (zinc finger protein 830)
- Cnih4 (cornichon family AMPA receptor auxiliary protein 4)
- Ecm2 (extracellular matrix protein 2, female organ and adipocyte specific)
- Ldlrad2 (low density lipoprotein receptor class A domain containing 2)
- Exoc8 (exocyst complex component 8)
- Mdc1 (mediator of DNA damage checkpoint 1)
- Slc35d2 (solute carrier family 35, member D2)
- Tpmt (thiopurine methyltransferase)
- Sema4b (sema domain, immunoglobulin domain (Ig), transmembrane domain (TM) and short cytoplasmic domain, (semaphorin) 4B)
- Nsrp1 (nuclear speckle regulatory protein 1)
- Kif15 (kinesin family member 15)
- Rpl7l1 (ribosomal protein L7-like 1)
- Zfp799 (zinc finger protein 799)
- Eif4g2 (eukaryotic translation initiation factor 4, gamma 2)
- Itsn1 (intersectin 1 (SH3 domain protein 1A))
- Cnnm3 (cyclin M3)
- Cenpl (centromere protein L)
- Gnl3l (guanine nucleotide binding protein nucleolar 3 like)
- Trim36 (tripartite motif-containing 36)
- Nkiras1 (NFKB inhibitor interacting Ras-like protein 1)
- Pphln1 (periphilin 1)
- Rbm11 (RNA binding motif protein 11)
- Pla2r1 (phospholipase A2 receptor 1)
- Ncan (neurocan)
- Klhdc9 (kelch domain containing 9)
- Ercc6 (excision repair cross-complementing rodent repair deficiency, complementation group 6)
- 2010315B03Rik (RIKEN cDNA 2010315B03 gene)
- Tmem278 (transmembrane protein 278)
- Birc5 (baculoviral IAP repeat-containing 5)
- Gdf3 (growth differentiation factor 3)
- Cd300a (CD300A molecule)
- Pigv (phosphatidylinositol glycan anchor biosynthesis, class V)
- Bpnt1 (3'(2'), 5'-bisphosphate nucleotidase 1)
- H2-T24 (histocompatibility 2, T region locus 24)
- Pfkl (phosphofructokinase, liver, B-type)
- Ift56 (intraflagellar transport 56)
- Tmem69 (transmembrane protein 69)
- Dis3l (DIS3 like exosome 3'-5' exoribonuclease)
- Ajuba (ajuba LIM protein)
- Cyld (CYLD lysine 63 deubiquitinase)
- Ikbkg (inhibitor of kappaB kinase gamma)
- Tnfsf10 (tumor necrosis factor (ligand) superfamily, member 10)
- Mrps24 (mitochondrial ribosomal protein S24)
- Polr1b (polymerase (RNA) I polypeptide B)
- Paxip1 (PAX interacting (with transcription-activation domain) protein 1)
- Zmat3 (zinc finger matrin type 3)
- Sgk3 (serum/glucocorticoid regulated kinase 3)
- Neu3 (neuraminidase 3)
- Dph7 (diphthamine biosynethesis 7)
- Noc3l (NOC3 like DNA replication regulator)
- Chrna1 (cholinergic receptor nicotinic alpha 1 subunit)
- Mrpl35 (mitochondrial ribosomal protein L35)
- Ly6g6d (lymphocyte antigen 6 family member G6D)
- Zfp282 (zinc finger protein 282)
- Sumf2 (sulfatase modifying factor 2)
- Ctsa (cathepsin A)
- Zfp287 (zinc finger protein 287)
- Dffb (DNA fragmentation factor, beta subunit)
- Zbtb44 (zinc finger and BTB domain containing 44)
- Rhoh (ras homolog family member H)
- Nanog (Nanog homeobox)
- Zfp933 (zinc finger protein 933)
- Tyr (tyrosinase)
- Gas2l3 (growth arrest-specific 2 like 3)
- Snhg11 (small nucleolar RNA host gene 11)
- Zc3hav1l (zinc finger CCCH-type, antiviral 1-like)
- Ccdc85b (coiled-coil domain containing 85B)
- Rab11b (RAB11B, member RAS oncogene family)
- Apod (apolipoprotein D)
- Rmi2 (RecQ mediated genome instability 2)
- Tbl1xr1 (Tbl1x/y related 1)
- Lrp4 (low density lipoprotein receptor-related protein 4)
- Ggcx (gamma-glutamyl carboxylase)
- Cdnf (cerebral dopamine neurotrophic factor)
- Trmt10a (tRNA methyltransferase 10A)
- Tnfrsf10b (tumor necrosis factor receptor superfamily, member 10b)
- Mapre1 (microtubule-associated protein, RP/EB family, member 1)
- Gm5113 (predicted gene 5113)
- Slc28a3 (solute carrier family 28 (sodium-coupled nucleoside transporter), member 3)
- Actr10 (ARP10 actin-related protein 10)
- Pfas (phosphoribosylformylglycinamidine synthase (FGAR amidotransferase))
- Dqx1 (DEAQ RNA-dependent ATPase)
- Rigi (RNA sensor RIG-I)
- Fundc2 (FUN14 domain containing 2)
- Trim27 (tripartite motif-containing 27)
- Cd93 (CD93 antigen)
- Lrrc39 (leucine rich repeat containing 39)

Weak evidence from HITS-CLIP, PMID 23142080 (5):
Fyco1, Lpl, Ptrhd1, Pum2, Smarcc1

Weak evidence from HITS-CLIP, PMID 25083871 (6):
Dnase2a, Fbxo43, Gm2a, Mrm3, Slc9d1, Smco1
